Participants:
- 1,2-di-(9Z-octadecenoyl)-sn-glycerol [1,2-dioleoyl-sn-glycerol]: CHEBI:52333; formula C39H72O5, charge 0; SMILES CCCCCCCC/C=C\CCCCCCCC(=O)OC[C@H](CO)OC(=O)CCCCCCC/C=C\CCCCCCCC
- ATP [ATP(4−)]: CHEBI:30616; formula C10H12N5O13P3, charge -4; SMILES Nc1ncnc2c1ncn2[C@@H]1O[C@H](COP(=O)([O-])OP(=O)([O-])OP(=O)([O-])[O-])[C@@H](O)[C@H]1O
- 1,2-di-(9Z-octadecenoyl)-sn-glycero-3-phosphate [1,2-dioleoyl-sn-glycero-3-phosphate(2−)]: CHEBI:74546; formula C39H71O8P, charge -2; SMILES CCCCCCCC/C=C\CCCCCCCC(=O)OC[C@H](COP(=O)([O-])[O-])OC(=O)CCCCCCC/C=C\CCCCCCCC
- ADP [ADP(3−)]: CHEBI:456216; formula C10H12N5O10P2, charge -3; SMILES Nc1ncnc2c1ncn2[C@@H]1O[C@H](COP(=O)([O-])OP(=O)([O-])[O-])[C@@H](O)[C@H]1O
- H(+) [hydron]: CHEBI:15378; formula H, charge 1; SMILES [H+]
Reaction SMILES (left to right): CCCCCCCC/C=C\CCCCCCCC(=O)OC[C@H](CO)OC(=O)CCCCCCC/C=C\CCCCCCCC.NC1=NC=NC2=C1N=CN2[C@@H]1O[C@H](COP(=O)([O-])OP(=O)([O-])OP(=O)([O-])[O-])[C@@H](O)[C@H]1O>>CCCCCCCC/C=C\CCCCCCCC(=O)OC[C@H](COP(=O)([O-])[O-])OC(=O)CCCCCCC/C=C\CCCCCCCC.NC1=NC=NC2=C1N=CN2[C@@H]1O[C@H](COP(=O)([O-])OP(=O)([O-])[O-])[C@@H](O)[C@H]1O.[H+]
Status: approved, chemically balanced.

Enzymes curated in Swiss-Prot (36 proteins, 12 organisms):
- Arabidopsis thaliana (Mouse-ear cress): DGK2, Diacylglycerol kinase 2 (Q9FFN7; physiological direction left-to-right; experimental; PMID:14665624)
- Bacillus subtilis (strain 168): dagK, Diacylglycerol kinase (O31502; physiological direction left-to-right; experimental; PMID:17535816)
- Escherichia coli (strain K12): dgkA, Diacylglycerol kinase (P0ABN1; physiological direction left-to-right; experimental; PMID:2984194, PMID:3009449, PMID:3021764)
- Homo sapiens (Human): DGKI, Diacylglycerol kinase iota (O75912; physiological direction left-to-right; experimental; PMID:23949095, PMID:9830018); DGKA, Diacylglycerol kinase alpha (P23743; physiological direction left-to-right; experimental; PMID:15544348, PMID:2175712); DGKG, Diacylglycerol kinase gamma (P49619; physiological direction left-to-right; experimental; PMID:8034597); DGKE, Diacylglycerol kinase epsilon (P52429; physiological direction left-to-right; experimental; PMID:15544348, PMID:19744926); DGKQ, Diacylglycerol kinase theta (P52824; physiological direction left-to-right; experimental; PMID:11309392, PMID:15164764, PMID:22627129, PMID:23949095, PMID:9099683); DGKZ, Diacylglycerol kinase zeta (Q13574; physiological direction left-to-right; experimental; PMID:15544348, PMID:18004883, PMID:19744926, PMID:22108654, PMID:22627129, PMID:23949095, PMID:8626588, PMID:9159104); DGKD, Diacylglycerol kinase delta (Q16760; physiological direction left-to-right; experimental; PMID:12200442, PMID:23949095); AGK, Acylglycerol kinase, mitochondrial (Q53H12; physiological direction left-to-right; experimental; PMID:15939762); DGKK, Diacylglycerol kinase kappa (Q5KSL6; physiological direction left-to-right; experimental; PMID:16210324, PMID:23949095); DGKH, Diacylglycerol kinase eta (Q86XP1; physiological direction left-to-right; experimental; PMID:12810723, PMID:23949095); DGKB, Diacylglycerol kinase beta (Q9Y6T7; physiological direction left-to-right; by similarity)
- Mesocricetus auratus (Golden hamster): DGKH, Diacylglycerol kinase eta (Q64398; physiological direction left-to-right; experimental; PMID:8702685)
- Mus musculus (Mouse): Dgki, Diacylglycerol kinase iota (D3YWQ0; physiological direction left-to-right; by similarity); Dgkh, Diacylglycerol kinase eta (D3YXJ0; physiological direction left-to-right; experimental; PMID:27643686); Dgkd, Diacylglycerol kinase delta (E9PUQ8; physiological direction left-to-right; by similarity); Dgka, Diacylglycerol kinase alpha (O88673; physiological direction left-to-right; by similarity); Dgkb, Diacylglycerol kinase beta (Q6NS52; physiological direction left-to-right; by similarity); Dgkq, Diacylglycerol kinase theta (Q6P5E8; physiological direction left-to-right; by similarity); Dgkz, Diacylglycerol kinase zeta (Q80UP3; physiological direction left-to-right; by similarity); Dgkg, Diacylglycerol kinase gamma (Q91WG7; physiological direction left-to-right; by similarity); Agk, Acylglycerol kinase, mitochondrial (Q9ESW4; physiological direction left-to-right; experimental; PMID:15252046, PMID:18004883); Dgke, Diacylglycerol kinase epsilon (Q9R1C6; physiological direction left-to-right; by similarity)
- Rattus norvegicus (Rat): Dgkq, Diacylglycerol kinase theta (D3ZEY4; physiological direction left-to-right; experimental; PMID:15337525); Dgki, Diacylglycerol kinase iota (F1MAB7; physiological direction left-to-right; experimental; PMID:15024004); Dgkz, Diacylglycerol kinase zeta (O08560; physiological direction left-to-right; by similarity); Dgkg, Diacylglycerol kinase gamma (P49620; physiological direction left-to-right; experimental; PMID:7809169); Dgkb, Diacylglycerol kinase beta (P49621; physiological direction left-to-right; experimental; PMID:23949095, PMID:7689223); Dgka, Diacylglycerol kinase alpha (P51556; physiological direction left-to-right; experimental; PMID:22627129)
- Sus scrofa (Pig): DGKA, Diacylglycerol kinase alpha (P20192; physiological direction left-to-right; experimental; PMID:23949095, PMID:8034597)
- Bos taurus (Bovine): DGKA, Diacylglycerol kinase alpha (A0JN54; physiological direction left-to-right; by similarity)
- Danio rerio (Zebrafish) (Brachydanio rerio): agk, Acylglycerol kinase, mitochondrial (Q7ZW00; physiological direction left-to-right; by similarity)
- Pongo abelii (Sumatran orangutan) (Pongo pygmaeus abelii): AGK, Acylglycerol kinase, mitochondrial (Q5RED7; physiological direction left-to-right; by similarity)
- Xenopus laevis (African clawed frog): agk, Acylglycerol kinase, mitochondrial (Q7ZYJ3; physiological direction left-to-right; by similarity)

Literature: PMID:19744926, PMID:17535816, PMID:8034597, PMID:15164764, PMID:15939762, PMID:18004883, PMID:23949095, PMID:9830018, PMID:15252046, PMID:8626588, PMID:9159104

These participants make up RHEA:40327: 1,2-di-(9Z-octadecenoyl)-sn-glycerol + ATP = 1,2-di-(9Z-octadecenoyl)-sn-glycero-3-phosphate + ADP + H(+)
Gene Ontology function: GO:0004143 ATP-dependent diacylglycerol kinase activity
Specific form of: a 1,2-diacyl-sn-glycerol + ATP = a 1,2-diacyl-sn-glycero-3-phosphate + ADP + H(+) (RHEA:10272)
